Curated chemical-gene interactions, Comparative Toxicogenomics Database
Organism: Mus musculus

Effects on cell and tissue processes:
- Flavanones inhibits the reaction [the compound results in increased positive regulation of sprouting angiogenesis], in Subcutaneous Tissue (PMID 25446852)
- the compound results in increased positive regulation of sprouting angiogenesis, in Subcutaneous Tissue (PMID 25446852)

Compound: Vascular Endothelial Growth Factors (MeSH D042442)
